succinate dehydrogenase
Rhea reaction RHEA:40523

Enzyme classification: EC 1.3.5.1, succinate dehydrogenase
Equation: a quinone + succinate = fumarate + a quinol
Left side:
- a quinone [1,4-benzoquinones]: CHEBI:132124; formula C6O2R4, charge 0; SMILES [1*]C1=C([2*])C(=O)C([3*])=C([4*])C1=O
- succinate [succinate(2−)]: CHEBI:30031; formula C4H4O4, charge -2; SMILES O=C([O-])CCC(=O)[O-]
Right side:
- fumarate [fumarate(2−)]: CHEBI:29806; formula C4H2O4, charge -2; SMILES O=C([O-])/C=C/C(=O)[O-]
- a quinol [hydroquinones]: CHEBI:24646; formula C6H2O2R4, charge 0; SMILES [1*]c1c([2*])c(O)c([3*])c([4*])c1O
Reaction SMILES (left to right): [1*]C1=C([2*])C(=O)C([3*])=C([4*])C1=O.O=C([O-])CCC(=O)[O-]>>O=C([O-])/C=C/C(=O)[O-].[1*]C1=C(O)C([4*])=C([3*])C(O)=C1[2*]
Status: approved, chemically balanced.
Gene Ontology function: GO:0008177 succinate dehydrogenase (quinone) activity
Cross-references: MetaCyc RXN-14971; KEGG R02164
Specific form of: succinate + A = fumarate + AH2 (RHEA:16357)
General form of 3 reaction(s):
- a ubiquinone + succinate = a ubiquinol + fumarate (RHEA:13713)
- a menaquinone + succinate = a menaquinol + fumarate (RHEA:27834)
- a rhodoquinone + succinate = a rhodoquinol + fumarate (RHEA:75711)

Enzymes curated in Swiss-Prot (80 proteins, 49 organisms):
- Escherichia coli (strain K12): frdA, Fumarate reductase flavoprotein subunit (P00363; experimental; PMID:11850430); sdhB, Succinate dehydrogenase iron-sulfur subunit (P07014); sdhA, Succinate dehydrogenase flavoprotein subunit (P0AC41; curator inference; PMID:19710024); frdB, Fumarate reductase iron-sulfur subunit (P0AC47; experimental; PMID:11850430)
- Homo sapiens (Human): SDHB, Succinate dehydrogenase [ubiquinone] iron-sulfur subunit, mitochondrial (P21912; experimental; PMID:26925370, PMID:27604842)
- Arabidopsis thaliana (Mouse-ear cress): SDH1-1, Succinate dehydrogenase [ubiquinone] flavoprotein subunit 1, mitochondrial (O82663; by similarity); SDH2-2, Succinate dehydrogenase [ubiquinone] iron-sulfur subunit 2, mitochondrial (Q8LB02); SDH2-1, Succinate dehydrogenase [ubiquinone] iron-sulfur subunit 1, mitochondrial (Q8LBZ7); SDH2-3, Succinate dehydrogenase [ubiquinone] iron-sulfur subunit 3, mitochondrial (Q9FJP9); SDH1-2, Succinate dehydrogenase [ubiquinone] flavoprotein subunit 2, mitochondrial (Q9ZPX5; by similarity)
- Bacillus subtilis (strain 168): sdhA, Succinate dehydrogenase flavoprotein subunit (P08065; by similarity); sdhB, Succinate dehydrogenase iron-sulfur subunit (P08066)
- Bos taurus (Bovine): SDHB, Succinate dehydrogenase [ubiquinone] iron-sulfur subunit, mitochondrial (Q3T189; curator inference; PMID:2902878)
- Caenorhabditis briggsae: sdhb-1, Succinate dehydrogenase [ubiquinone] iron-sulfur subunit, mitochondrial (A8WPF0)
- Caenorhabditis elegans: sdha-1, Succinate dehydrogenase [ubiquinone] flavoprotein subunit, mitochondrial (Q09508; by similarity); sdhb-1, Succinate dehydrogenase [ubiquinone] iron-sulfur subunit, mitochondrial (Q09545)
- Candida glabrata (strain ATCC 2001 / BCRC 20586 / JCM 3761 / NBRC 0622 / NRRL Y-65 / CBS 138) (Yeast) (Nakaseomyces glabratus): SDH2, Succinate dehydrogenase [ubiquinone] iron-sulfur subunit, mitochondrial (Q6FWS8)
- Chondrus crispus (Carrageen Irish moss) (Polymorpha crispa): SDH2, Succinate dehydrogenase [ubiquinone] iron-sulfur subunit (P48932)
- Coxiella burnetii (strain RSA 493 / Nine Mile phase I): sdhB, Succinate dehydrogenase iron-sulfur subunit (P51053); sdhA, Succinate dehydrogenase flavoprotein subunit (P51054; by similarity)
- Cyanidium caldarium (Red alga): SDH2, Succinate dehydrogenase [ubiquinone] iron-sulfur subunit (P48933)
- Danio rerio (Zebrafish) (Brachydanio rerio): sdhb, Succinate dehydrogenase [ubiquinone] iron-sulfur subunit, mitochondrial (A5PL98; by similarity)
- Dictyostelium discoideum (Social amoeba): sdhB, Succinate dehydrogenase [ubiquinone] iron-sulfur subunit, mitochondrial (Q55CC2); sdhA, Succinate dehydrogenase [ubiquinone] flavoprotein subunit, mitochondrial (Q9U3X4; by similarity)
- Drosophila melanogaster (Fruit fly): SdhB, Succinate dehydrogenase [ubiquinone] iron-sulfur subunit, mitochondrial (P21914); SdhA, Succinate dehydrogenase [ubiquinone] flavoprotein subunit, mitochondrial (Q94523; by similarity)
- Eremothecium gossypii (strain ATCC 10895 / CBS 109.51 / FGSC 9923 / NRRL Y-1056) (Yeast) (Ashbya gossypii): SDH2, Succinate dehydrogenase [ubiquinone] iron-sulfur subunit, mitochondrial (Q75CI4)
- Escherichia coli O157:H7: sdhA, Succinate dehydrogenase flavoprotein subunit (P0AC43; by similarity); frdB, Fumarate reductase iron-sulfur subunit (P0AC49; by similarity)
- Escherichia coli O6:H1 (strain CFT073 / ATCC 700928 / UPEC): sdhA, Succinate dehydrogenase flavoprotein subunit (P0AC42; by similarity); frdB, Fumarate reductase iron-sulfur subunit (P0AC48; by similarity)
- Gallus gallus (Chicken): SDHB, Succinate dehydrogenase [ubiquinone] iron-sulfur subunit, mitochondrial (Q9YHT2; by similarity)
- Haemophilus influenzae (strain ATCC 51907 / DSM 11121 / KW20 / Rd): frdB, Fumarate reductase iron-sulfur subunit (P44893; by similarity); frdA, Fumarate reductase flavoprotein subunit (P44894; by similarity)
- Helicobacter pylori (strain ATCC 700392 / 26695) (Campylobacter pylori): frdA, Fumarate reductase flavoprotein subunit (O06913; by similarity)
- Helicobacter pylori (strain J99 / ATCC 700824) (Campylobacter pylori J99): frdA, Fumarate reductase flavoprotein subunit (Q9ZMP0; by similarity)
- Macaca fascicularis (Crab-eating macaque) (Cynomolgus monkey): SDHA, Succinate dehydrogenase [ubiquinone] flavoprotein subunit, mitochondrial (Q8HXW3; by similarity)
- Mus musculus (Mouse): Sdhb, Succinate dehydrogenase [ubiquinone] iron-sulfur subunit, mitochondrial (Q9CQA3; by similarity)
- Mycobacterium bovis (strain ATCC BAA-935 / AF2122/97): frdA, Fumarate reductase flavoprotein subunit (P64175; by similarity)
- Mycobacterium tuberculosis (strain ATCC 25618 / H37Rv): frdB, Fumarate reductase iron-sulfur subunit (P9WN89; by similarity); frdA, Fumarate reductase flavoprotein subunit (P9WN91; by similarity)
- Mycobacterium tuberculosis (strain CDC 1551 / Oshkosh): frdB, Fumarate reductase iron-sulfur subunit (P9WN88; by similarity); frdA, Fumarate reductase flavoprotein subunit (P9WN90; by similarity)
- Mycosarcoma maydis (Corn smut fungus) (Ustilago maydis): SDH2, Succinate dehydrogenase [ubiquinone] iron-sulfur subunit, mitochondrial (P32420)
- Oryza sativa subsp. japonica (Rice): SDH2-2, Succinate dehydrogenase [ubiquinone] iron-sulfur subunit 2, mitochondrial (Q6H4G3; curator inference); SDH1, Succinate dehydrogenase [ubiquinone] flavoprotein subunit, mitochondrial (Q6ZDY8; by similarity); SDH2-1, Succinate dehydrogenase [ubiquinone] iron-sulfur subunit 1, mitochondrial (Q9S827; curator inference)
- Paracoccus denitrificans: sdhA, Succinate dehydrogenase flavoprotein subunit (Q59661; by similarity); sdhB, Succinate dehydrogenase iron-sulfur subunit (Q59662)
- Porphyra purpurea (Red seaweed) (Ulva purpurea): SDH2, Succinate dehydrogenase [ubiquinone] iron-sulfur subunit (P80477)
- Prodigiosinella confusarubida (Serratia sp. (strain ATCC 39006)): sdhA, Succinate dehydrogenase flavoprotein subunit (G4V4G6); frdA, Fumarate reductase flavoprotein subunit (V3TQ67; by similarity)
- Proteus vulgaris: frdB, Fumarate reductase iron-sulfur subunit (P20921; by similarity); frdA, Fumarate reductase flavoprotein subunit (P20922; by similarity)
- Rattus norvegicus (Rat): Sdhb, Succinate dehydrogenase [ubiquinone] iron-sulfur subunit, mitochondrial (P21913; by similarity)
- Reclinomonas americana: SDH2, Succinate dehydrogenase [ubiquinone] iron-sulfur subunit (P80480)
- Rickettsia bellii (strain RML369-C): sdhB, Succinate dehydrogenase iron-sulfur subunit (Q1RGP3); sdhA, Succinate dehydrogenase flavoprotein subunit (Q1RHB9; by similarity)
- Rickettsia conorii (strain ATCC VR-613 / Malish 7): sdhA, Succinate dehydrogenase flavoprotein subunit (Q92J97; by similarity); sdhB, Succinate dehydrogenase iron-sulfur subunit (Q92JJ8)
- Rickettsia felis (strain ATCC VR-1525 / URRWXCal2) (Rickettsia azadi): sdhA, Succinate dehydrogenase flavoprotein subunit (Q4UJM1; by similarity); sdhB, Succinate dehydrogenase iron-sulfur subunit (Q4UN71)
- Rickettsia prowazekii (strain Madrid E): sdhA, Succinate dehydrogenase flavoprotein subunit (P31038; by similarity); sdhB, Succinate dehydrogenase iron-sulfur subunit (Q9ZEA1)
- Rickettsia typhi (strain ATCC VR-144 / Wilmington): sdhA, Succinate dehydrogenase flavoprotein subunit (Q68XN9; by similarity); sdhB, Succinate dehydrogenase iron-sulfur subunit (Q68XS0)
- Saccharomyces cerevisiae (strain ATCC 204508 / S288c) (Baker's yeast): SDH2, Succinate dehydrogenase [ubiquinone] iron-sulfur subunit, mitochondrial (P21801); YJL045W, Succinate dehydrogenase [ubiquinone] flavoprotein subunit 2, mitochondrial (P47052; by similarity); SDH1, Succinate dehydrogenase [ubiquinone] flavoprotein subunit, mitochondrial (Q00711; by similarity)
- Salmonella typhimurium (strain LT2 / SGSC1412 / ATCC 700720): sdhB, Succinate dehydrogenase iron-sulfur subunit (Q8ZQU2); sdhA, Succinate dehydrogenase flavoprotein subunit (Q8ZQU3; by similarity)
- Schizosaccharomyces pombe (strain 972 / ATCC 24843) (Fission yeast): sdh2, Succinate dehydrogenase [ubiquinone] iron-sulfur subunit, mitochondrial (P21911); sdh1, Probable succinate dehydrogenase [ubiquinone] flavoprotein subunit, mitochondrial (Q9UTJ7; by similarity)
- Shigella flexneri: frdB, Fumarate reductase iron-sulfur subunit (P0AC50; by similarity)
- Sus scrofa (Pig): SDHB, Succinate dehydrogenase [ubiquinone] iron-sulfur subunit, mitochondrial (Q007T0; by similarity)
- Uromyces fabae (Rust fungus): SDH2, Succinate dehydrogenase [ubiquinone] iron-sulfur subunit, mitochondrial (Q70KF8)
- Wolinella succinogenes (strain ATCC 29543 / DSM 1740 / CCUG 13145 / JCM 31913 / LMG 7466 / NCTC 11488 / FDC 602W) (Vibrio succinogenes): frdA, Fumarate reductase flavoprotein subunit (P17412)
- Xenopus laevis (African clawed frog): sdhb, Succinate dehydrogenase [ubiquinone] iron-sulfur subunit, mitochondrial (Q3B8J8; by similarity)
- Xenopus tropicalis (Western clawed frog) (Silurana tropicalis): sdhb, Succinate dehydrogenase [ubiquinone] iron-sulfur subunit, mitochondrial (B0BM36; by similarity)
- Zymoseptoria tritici (Speckled leaf blotch fungus) (Septoria tritici): SDH2, Succinate dehydrogenase [ubiquinone] iron-sulfur subunit, mitochondrial (O42772)

Literature: PMID:12374303, PMID:14527321, PMID:2644269
